Mesyanzhinovviridae DNA primase
KEGG ortholog K27378

## Functional classification
* KEGG Orthology (KO) > Not Included in Pathway or Brite > Unclassified: genetic information processing > Viral proteins
